Pathway: Cysteine and methionine metabolism
KEGG reference pathway map00270
Class: Metabolism > Amino acid metabolism

Cysteine and methionine are sulfur-containing amino acids. Cysteine is synthesized from serine through different pathways in different organism groups. In bacteria and plants, cysteine is converted from serine (via acetylserine) by transfer of hydrogen sulfide. In animals, methionine-derived homocysteine is used as sulfur source and its condensation product with serine (cystathionine) is converted to cysteine. Cysteine is metabolized to pyruvate in multiple routes. Methionine is an essential amino acid, which animals cannot synthesize. In bacteria and plants, methionine is synthesized from aspartate. S-Adenosylmethionine (SAM), synthesized from methionine and ATP, is a methyl group donor in many important transfer reactions including DNA methylation for regulation of gene expression. SAM may also be used to regenerate methionine in the methionine salvage pathway.

[Methionine salvage pathway (module M00034)]
Step 1: L-Methionine => S-Adenosyl-L-methionine. Reaction R00177: Orthophosphate + Diphosphate + S-Adenosyl-L-methionine <=> ATP + L-Methionine + H2O [EC 2.5.1.6]. Catalysed by S-adenosylmethionine synthetase (metK, MAT, K00789). Genes: human MAT2B, MAT1A, MAT2A; budding yeast SAM2, SAM1; Arabidopsis SAM1, MAT3, MTO3, SAM-2; E. coli metK.
Step 2: S-Adenosyl-L-methionine => S-Adenosylmethioninamine. Reaction R00178: S-Adenosyl-L-methionine + H+ <=> S-Adenosylmethioninamine + CO2 [EC 4.1.1.50]. Catalysed by S-adenosylmethionine decarboxylase (speD, AMD1, K01611). Genes: human AMD1; budding yeast SPE2; Arabidopsis SAMDC, AT3G25570, AT5G15950, BUD2; E. coli speD.
Step 3: S-Adenosylmethioninamine => 5'-Methylthioadenosine. Reaction R01920: S-Adenosylmethioninamine + Putrescine <=> 5'-Methylthioadenosine + Spermidine [EC 2.5.1.16]. Catalysed by spermidine synthase (speE, SRM, K00797); spermidine synthase / saccharopine dehydrogenase (NADP+, L-glutamate-forming) (SPE3-LYS9, K24034). Genes: human SRM; budding yeast SPE3; Arabidopsis SPDS1, SPDS2, SPDS3; E. coli speE.
Step 4: 5'-Methylthioadenosine => 5-Methylthio-D-ribose. Reaction R01401: 5'-Methylthioadenosine + H2O <=> Adenine + 5-Methylthio-D-ribose [EC 3.2.2.16, 3.2.2.9]. Catalysed by adenosylhomocysteine nucleosidase (mtnN, mtn, K01243); 5'-methylthioadenosine nucleosidase (MTN, K01244); adenosylhomocysteine/aminodeoxyfutalosine nucleosidase (K18284). Genes: Arabidopsis AT4G34840, MTN1; E. coli mtn.
Step 5: 5-Methylthio-D-ribose => S-Methyl-5-thio-D-ribose 1-phosphate. Reaction R04143: ATP + 5-Methylthio-D-ribose <=> ADP + S-Methyl-5-thio-D-ribose 1-phosphate [EC 2.7.1.100]. Catalysed by 5-methylthioribose kinase (mtnK, K00899). Genes: Arabidopsis MTK.
Alternative to steps 4-5: 5'-Methylthioadenosine => S-Methyl-5-thio-D-ribose 1-phosphate. Reaction R01402: 5'-Methylthioadenosine + Orthophosphate <=> Adenine + S-Methyl-5-thio-D-ribose 1-phosphate [EC 2.4.2.28]. Catalysed by 5'-methylthioadenosine phosphorylase (mtaP, MTAP, K00772); purine-nucleoside/S-methyl-5'-thioadenosine phosphorylase / adenosine deaminase (LACC1, yfiH, K05810). Genes: human MTAP, LACC1; budding yeast MEU1; E. coli yfiH.
Step 6: Reaction R04420: S-Methyl-5-thio-D-ribose 1-phosphate <=> S-Methyl-5-thio-D-ribulose 1-phosphate [EC 5.3.1.23]. Catalysed by methylthioribose-1-phosphate isomerase (mtnA, K08963). Genes: human MRI1; budding yeast MRI1; Arabidopsis AT2G05830.
Step 7: S-Methyl-5-thio-D-ribulose 1-phosphate => 2,3-Diketo-5-methylthiopentyl-1-phosphate. Reaction R07392: S-Methyl-5-thio-D-ribulose 1-phosphate <=> 2,3-Diketo-5-methylthiopentyl-1-phosphate + H2O [EC 4.2.1.109]. Catalysed by methylthioribulose-1-phosphate dehydratase (mtnB, K08964); methylthioribulose 1-phosphate dehydratase / enolase-phosphatase E1 (DEP1, K16054). Genes: human APIP; budding yeast MDE1; Arabidopsis AT5G53850.
Step 8: Reaction R07393: 2,3-Diketo-5-methylthiopentyl-1-phosphate <=> 2-Hydroxy-3-keto-5-methylthiopentenyl-1-phosphate [EC 3.1.3.77, 5.3.2.5]. Catalysed by 2,3-diketo-5-methylthiopentyl-1-phosphate enolase (mtnW, K08965).
Step 9: 2-Hydroxy-3-keto-5-methylthiopentenyl-1-phosphate => 1,2-Dihydroxy-5-(methylthio)pent-1-en-3-one. Reaction R07394: 2-Hydroxy-3-keto-5-methylthiopentenyl-1-phosphate + H2O <=> 1,2-Dihydroxy-5-(methylthio)pent-1-en-3-one + Orthophosphate [EC 3.1.3.77, 3.1.3.87]. Catalysed by 2-hydroxy-3-keto-5-methylthiopentenyl-1-phosphate phosphatase (mtnX, K08966).
Alternative to steps 8-9: 2,3-Diketo-5-methylthiopentyl-1-phosphate => 1,2-Dihydroxy-5-(methylthio)pent-1-en-3-one. Reaction R07395: 2,3-Diketo-5-methylthiopentyl-1-phosphate + H2O <=> 1,2-Dihydroxy-5-(methylthio)pent-1-en-3-one + Orthophosphate [EC 3.1.3.77]. Catalysed by enolase-phosphatase E1 (mtnC, ENOPH1, K09880); methylthioribulose 1-phosphate dehydratase / enolase-phosphatase E1 (DEP1, K16054). Genes: human ENOPH1; budding yeast UTR4; Arabidopsis AT5G53850.
Step 10: 1,2-Dihydroxy-5-(methylthio)pent-1-en-3-one => 4-Methylthio-2-oxobutanoic acid. Reaction R07364: 1,2-Dihydroxy-5-(methylthio)pent-1-en-3-one + Oxygen <=> 4-Methylthio-2-oxobutanoic acid + Formate [EC 1.13.11.54]. Catalysed by 1,2-dihydroxy-3-keto-5-methylthiopentene dioxygenase (mtnD, mtnZ, K08967). Genes: human ADI1; budding yeast ADI1; Arabidopsis ARD3, ATARD2, ARD1, ARD4.
Step 11: 4-Methylthio-2-oxobutanoic acid => L-Methionine. Reaction R07396: 4-Methylthio-2-oxobutanoic acid + L-Glutamate <=> L-Methionine + 2-Oxoglutarate [EC 2.6.1.5, 2.6.1.57]. Catalysed by tyrosine aminotransferase (TAT, K00815); aromatic-amino-acid transaminase (tyrB, K00832). Genes: human TAT; Arabidopsis TAT3, AT4G23590, AT4G28410, AT4G28420, AT5G36160, TAT7; E. coli tyrB. Alternatively: Reaction R12507: L-Glutamine + 4-Methylthio-2-oxobutanoic acid <=> 2-Oxoglutaramate + L-Methionine [EC 2.6.1.117]. Catalysed by L-glutamine---4-(methylsulfanyl)-2-oxobutanoate aminotransferase (mtnE, mtnV, K08969); L-glutamine---4-(methylsulfanyl)-2-oxobutanoate aminotransferase (GTK, K23977). Genes: Arabidopsis AT1G77670.

[Methionine biosynthesis, aspartate => homoserine => methionine (module M00017)]
Step 1: L-Aspartate => 4-Phospho-L-aspartate. Reaction R00480: ATP + L-Aspartate <=> ADP + 4-Phospho-L-aspartate [EC 2.7.2.4]. Catalysed by aspartate kinase (lysC, K00928); bifunctional aspartokinase / homoserine dehydrogenase 1 (thrA, K12524); bifunctional aspartokinase / homoserine dehydrogenase 2 (metL, K12525); bifunctional diaminopimelate decarboxylase / aspartate kinase (lysAC, K12526). Genes: budding yeast HOM3; Arabidopsis AK3, AK-LYS1, CARAB-AK-LYS, AK-HSDH_I, AK-HSDH_II; E. coli lysC, thrA, metL.
Step 2: 4-Phospho-L-aspartate => L-Aspartate 4-semialdehyde. Reaction R02291: L-Aspartate 4-semialdehyde + Orthophosphate + NADP+ <=> 4-Phospho-L-aspartate + NADPH + H+ [EC 1.2.1.11]. Catalysed by aspartate-semialdehyde dehydrogenase (asd, K00133). Genes: budding yeast HOM2; Arabidopsis AT1G14810; E. coli asd.
Step 3: L-Aspartate 4-semialdehyde <=> L-Homoserine. Reaction R01773: L-Homoserine + NAD+ <=> L-Aspartate 4-semialdehyde + NADH + H+ [EC 1.1.1.3]. Catalysed by homoserine dehydrogenase (hom, K00003); bifunctional aspartokinase / homoserine dehydrogenase 1 (thrA, K12524); bifunctional aspartokinase / homoserine dehydrogenase 2 (metL, K12525). Genes: budding yeast HOM6; Arabidopsis AK-HSDH_I, AK-HSDH_II; E. coli thrA, metL. Alternatively: Reaction R01775: L-Homoserine + NADP+ <=> L-Aspartate 4-semialdehyde + NADPH + H+ [EC 1.1.1.3]. Catalysed by homoserine dehydrogenase (hom, K00003); bifunctional aspartokinase / homoserine dehydrogenase 1 (thrA, K12524); bifunctional aspartokinase / homoserine dehydrogenase 2 (metL, K12525). Genes: budding yeast HOM6; Arabidopsis AK-HSDH_I, AK-HSDH_II; E. coli thrA, metL.
Step 4: L-Homoserine <=> O-Succinyl-L-homoserine. Reaction R01777: Succinyl-CoA + L-Homoserine <=> CoA + O-Succinyl-L-homoserine [EC 2.3.1.46]. Catalysed by homoserine O-acetyltransferase/O-succinyltransferase (metX, K00641); homoserine O-succinyltransferase/O-acetyltransferase (metA, K00651). Genes: budding yeast MET2; E. coli metA.
Step 5: O-Succinyl-L-homoserine => L-Cystathionine. Reaction R03260: O-Succinyl-L-homoserine + L-Cysteine <=> L-Cystathionine + Succinate [EC 2.5.1.48]. Catalysed by cystathionine gamma-synthase (metB, K01739). Genes: budding yeast STR2, HSU1, YML082W; Arabidopsis AT1G33320, MTO1; E. coli metB.
Step 6: From the product of step 3: L-Homoserine => O-Phospho-L-homoserine. Reaction R01771: ATP + L-Homoserine <=> ADP + O-Phospho-L-homoserine [EC 2.7.1.39]. Catalysed by homoserine kinase (thrB, K00872). Genes: budding yeast THR1; Arabidopsis HSK; E. coli thrB.
Step 7: O-Phospho-L-homoserine => L-Cystathionine. Reaction R13363: O-Phospho-L-homoserine + L-Cysteine <=> L-Cystathionine + Orthophosphate [EC 2.5.1.160]. Catalysed by plant cystathionine gamma-synthase (CGS1, K27857). Genes: Arabidopsis AT1G33320, MTO1.
Step 8: L-Cystathionine => L-Homocysteine. Reaction R01286: L-Cystathionine + H2O <=> L-Homocysteine + Ammonia + Pyruvate [EC 4.4.1.13]. Catalysed by kynurenine---oxoglutarate transaminase / cysteine-S-conjugate beta-lyase / glutamine---phenylpyruvate transaminase (CCBL, K00816); cysteine-S-conjugate beta-lyase (metC, K01760); cysteine-S-conjugate beta-lyase (patB, malY, K14155). Genes: human KYAT3, KYAT1; budding yeast IRC7, STR3; Arabidopsis CBL; E. coli metC, malY.
Step 9: L-Homocysteine => L-Methionine. Reaction R00946: 5-Methyltetrahydrofolate + L-Homocysteine <=> Tetrahydrofolate + L-Methionine [EC 2.1.1.13]. Catalysed by 5-methyltetrahydrofolate--homocysteine methyltransferase (metH, MTR, K00548); methionine synthase / methylenetetrahydrofolate reductase (NADH) (yitJ, K24042). Genes: human MTR; E. coli metH. Alternatively: Reaction R04405: 5-Methyltetrahydropteroyltri-L-glutamate + L-Homocysteine <=> Tetrahydropteroyltri-L-glutamate + L-Methionine [EC 2.1.1.14]. Catalysed by 5-methyltetrahydropteroyltriglutamate--homocysteine methyltransferase (metE, K00549). Genes: budding yeast MET6; Arabidopsis MS2, ATMS1, MS3; E. coli metE.

[Cysteine biosynthesis, methionine => cysteine (module M00609)]
Step 1: L-Methionine => S-Adenosyl-L-methionine. Reaction R00177 (metK), as in step 1 of module M00034.
Step 2: Reaction R10404: S-Adenosyl-L-methionine <=> S-Adenosyl-L-homocysteine [EC 2.1.1.-]. Catalysed by putative AdoMet-dependent methyltransferase (yrrT, K17462).
Step 3: S-Adenosyl-L-homocysteine => S-Ribosyl-L-homocysteine. Reaction R00194: S-Adenosyl-L-homocysteine + H2O <=> S-Ribosyl-L-homocysteine + Adenine [EC 3.2.2.9]. Catalysed by adenosylhomocysteine nucleosidase (mtnN, mtn, K01243); adenosylhomocysteine/aminodeoxyfutalosine nucleosidase (K18284). Genes: E. coli mtn.
Step 4: S-Ribosyl-L-homocysteine => L-Homocysteine. Reaction R01291: S-Ribosyl-L-homocysteine <=> (S)-4,5-Dihydroxypentane-2,3-dione + L-Homocysteine [EC 4.4.1.21]. Catalysed by S-ribosylhomocysteine lyase (luxS, K07173). Genes: E. coli luxS.
Step 5: L-Homocysteine => L-Cystathionine. Reaction R10305: O-Acetyl-L-serine + L-Homocysteine <=> L-Cystathionine + Acetate [EC 2.5.1.134]. Catalysed by cystathionine beta-synthase (O-acetyl-L-serine) (mccA, K17216).
Step 6: L-Cystathionine <=> L-Cysteine. Reaction R01001: L-Cystathionine + H2O <=> L-Cysteine + Ammonia + 2-Oxobutanoate [EC 4.4.1.1]. Catalysed by cystathionine gamma-lyase (CTH, K01758); cystathionine gamma-lyase / homocysteine desulfhydrase (mccB, K17217). Genes: human CTH; budding yeast CYS3.

[Methionine degradation (module M00035)]
Step 1: L-Methionine => S-Adenosyl-L-methionine. Reaction R00177 (metK), as in step 1 of module M00034.
Step 2: S-Adenosyl-L-methionine => S-Adenosyl-L-homocysteine. Reaction R04858: S-Adenosyl-L-methionine + DNA cytosine <=> S-Adenosyl-L-homocysteine + 5-Methylcytosine in DNA [EC 2.1.1.37]. Catalysed by DNA (cytosine-5)-methyltransferase 1 (DNMT1, dcm, K00558); DNA (cytosine-5)-methyltransferase 3 (DNMT3, K17398). Genes: human DNMT1, DNMT3A, DNMT3B, DNMT3L; Arabidopsis CMT3, CMT1, AT4G08990, MEE57, DMT2, CMT2, MET1, DRM2, DRM1, AT5G27650; E. coli dcm.
Step 3: S-Adenosyl-L-homocysteine => L-Homocysteine. Reaction R00192: S-Adenosyl-L-homocysteine + H2O <=> Adenosine + L-Homocysteine [EC 3.13.2.1]. Catalysed by adenosylhomocysteinase (AHCY, ahcY, K01251). Genes: human AHCYL1, AHCY, AHCYL2; budding yeast SAH1; Arabidopsis SAHH2, HOG1.
Step 4: L-Serine + L-Homocysteine => L-Cystathionine. Reaction R01290: L-Serine + L-Homocysteine <=> L-Cystathionine + H2O [EC 4.2.1.22]. Catalysed by cystathionine beta-synthase (CBS, K01697); cysteine synthase / O-phosphoserine sulfhydrylase / cystathionine beta-synthase (cysO, K10150). Genes: human CBS; budding yeast CYS4.

[Ethylene biosynthesis, methionine => ethylene (module M00368)]
Step 1: L-Methionine => S-Adenosyl-L-methionine. Reaction R00177 (metK), as in step 1 of module M00034.
Step 2: S-Adenosyl-L-methionine => 1-Aminocyclopropane-1-carboxylate. Reaction R00179: S-Adenosyl-L-methionine <=> 1-Aminocyclopropane-1-carboxylate + 5'-Methylthioadenosine [EC 4.4.1.14]. Catalysed by 1-aminocyclopropane-1-carboxylate synthase (ACS, K01762); 1-aminocyclopropane-1-carboxylate synthase 1/2/6 (ACS1_2_6, K20772). Genes: Arabidopsis ACS4, ACS9, ACS11, ACS7, ACS8, ACS5, ACS2, ACS1, ACS6.
Step 3: 1-Aminocyclopropane-1-carboxylate => Ethylene. Reaction R07214: 1-Aminocyclopropane-1-carboxylate + Ascorbate + Oxygen <=> Ethylene + Cyanide ion + Dehydroascorbate + CO2 + 2 H2O [EC 1.14.17.4]. Catalysed by aminocyclopropanecarboxylate oxidase (K05933). Genes: Arabidopsis EFE, AT1G12010, ACO2, AT1G77330, ACO1.

[Cysteine biosynthesis, serine => cysteine (module M00021)]
Step 1: L-Serine <=> O-Acetyl-L-serine. Reaction R00586: L-Serine + Acetyl-CoA <=> O-Acetyl-L-serine + CoA [EC 2.3.1.30]. Catalysed by serine O-acetyltransferase (cysE, K00640); serine O-acetyltransferase (cysE, K23304). Genes: Arabidopsis SERAT2;1, ATSERAT3;1, SERAT2;2, SERAT3;2, SERAT1;1; E. coli cysE.
Step 2: O-Acetyl-L-serine + Hydrogen sulfide => L-Cysteine. Reaction R00897: O-Acetyl-L-serine + Hydrogen sulfide <=> L-Cysteine + Acetate [EC 2.5.1.47, 2.5.1.65]. Catalysed by cysteine synthase (cysK, K01738); cysteine synthase / O-phosphoserine sulfhydrylase / cystathionine beta-synthase (cysO, K10150); L-3-cyanoalanine synthase/ cysteine synthase (ATCYSC1, K13034); O-acetylhomoserine/O-acetylserine sulfhydrylase (MET17, K17069). Genes: budding yeast MCY1, MET17; Arabidopsis AT1G55880, OASB, CYSD1, OASA2, OASC, OASA1, CYSD2, DES1, CYSC1; E. coli cysK.

[Further reactions]
L-Methionine => Methanethiol. Reaction R00654: L-Methionine + H2O <=> Methanethiol + Ammonia + 2-Oxobutanoate [EC 4.4.1.11]. Catalysed by methionine-gamma-lyase (K01761). Genes: Arabidopsis MGL.
Methanethiol => L-Methionine. Reaction R00651: O-Acetyl-L-homoserine + Methanethiol <=> L-Methionine + Acetate [EC 2.5.1.49]. Catalysed by O-acetylhomoserine (thiol)-lyase (metY, K01740).
L-Methionine => Aminoacyl-L-methionine. Reaction R00657: Aminoacyl-L-methionine + H2O <=> L-Methionine [EC 3.4.13.12]. Enzyme: Met-Xaa dipeptidase.
L-Methionine => 4-Methylthio-2-oxobutanoic acid. Reaction R12055: L-Methionine + Indolepyruvate <=> 4-Methylthio-2-oxobutanoic acid + L-Tryptophan [EC 2.6.1.-]. Catalysed by aromatic aminotransferase (ISS1, VAS1, K00837). Genes: Arabidopsis AT1G80360.
4-Methylthio-2-oxobutanoic acid => L-Methionine. Reaction R00648: L-Methionine + H2O + Oxygen <=> 4-Methylthio-2-oxobutanoic acid + Ammonia + Hydrogen peroxide [EC 1.4.3.2]. Catalysed by L-amino-acid oxidase (IL4I1, K03334). Genes: human IL4I1.
S-Adenosyl-L-methionine => Nicotianamine + 5'-Methylthioadenosine. Reaction R00075: 3 S-Adenosyl-L-methionine <=> 3 5'-Methylthioadenosine + Nicotianamine [EC 2.5.1.43]. Catalysed by nicotianamine synthase (NAS, K05953). Genes: Arabidopsis NAS3, NAS4, NAS1, NAS2.
5'-Methylthioadenosine => 5'-S-Methyl-5'-thioinosine. Reaction R09660: 5'-Methylthioadenosine + H2O <=> 5'-S-Methyl-5'-thioinosine + Ammonia [EC 3.5.4.31]. Catalysed by 5-methylthioadenosine/S-adenosylhomocysteine deaminase (mtaD, K12960).
5'-S-Methyl-5'-thioinosine => S-Methyl-5-thio-D-ribose 1-phosphate. Reaction R09668: 5'-S-Methyl-5'-thioinosine + Orthophosphate <=> Hypoxanthine + S-Methyl-5-thio-D-ribose 1-phosphate [EC 2.4.2.44]. Catalysed by 5'-methylthioinosine phosphorylase (mtiP, K19696).
S-Adenosyl-L-methionine => S-Adenosyl-L-homocysteine. Reaction R00367: S-Adenosyl-L-methionine + Glycine <=> S-Adenosyl-L-homocysteine + Sarcosine [EC 2.1.1.156, 2.1.1.162, 2.1.1.20]. Catalysed by glycine N-methyltransferase (GNMT, K00552). Genes: human CNPY3-GNMT, GNMT.
S-Adenosyl-L-methionine => N-Acyl-L-homoserine lactone + 5'-Methylthioadenosine. Reaction R08940: Acyl-[acyl-carrier protein] + S-Adenosyl-L-methionine <=> Acyl-carrier protein + 5'-Methylthioadenosine + N-Acyl-L-homoserine lactone [EC 2.3.1.184]. Catalysed by acyl homoserine lactone synthase (lasI, K13060); acyl homoserine lactone synthase (rhlI, phzI, K13061); acyl homoserine lactone synthase (ainS, luxM, K13062); acyl homoserine lactone synthase (cinI, K20248); acyl homoserine lactone synthase (raiI, K20249); acyl homoserine lactone synthase (cciI, K20250); acyl homoserine lactone synthase (luxI, K22954); acyl homoserine lactone synthase (traI, avsI, K22955); acyl homoserine lactone synthase (expI, esaI, K22956); acyl homoserine lactone synthase (cviI, K22957); acyl homoserine lactone synthase (sinI, avsI, K22968).
S-Adenosylmethioninamine => 5'-Methylthioadenosine. Reaction R02869: S-Adenosylmethioninamine + Spermidine <=> 5'-Methylthioadenosine + Spermine [EC 2.5.1.22]. Catalysed by spermine synthase (SMS, K00802). Genes: human SMS; budding yeast SPE4.
Reaction R12718: S-Methyl-5-thio-D-ribulose 1-phosphate <=> S-Methyl-1-thio-D-xylulose 5-phosphate [EC 5.3.3.23]. Catalysed by S-methyl-5-thioribulose 1-phosphate isomerase (rlp, K25035).
Reaction R12751: S-Methyl-1-thio-D-xylulose 5-phosphate <=> Methanethiol.
S-Methyl-1-thio-D-xylulose 5-phosphate => 1-Deoxy-D-xylulose 5-phosphate. Reaction R12946: S-Methyl-1-thio-D-xylulose 5-phosphate + Glutathione <=> 1-Deoxy-D-xylulose 5-phosphate + S-(Methylsulfanyl)glutathione [EC 2.8.4.6]. Catalysed by S-methyl-1-thioxylulose 5-phosphate methylthiotransferase (cupin, K01767).
1,2-Dihydroxy-5-(methylthio)pent-1-en-3-one => 3-(Methylthio)propanoate. Reaction R07363: 1,2-Dihydroxy-5-(methylthio)pent-1-en-3-one + Oxygen <=> 3-(Methylthio)propanoate + Formate + CO [EC 1.13.11.53]. Catalysed by 1,2-dihydroxy-3-keto-5-methylthiopentene dioxygenase (mtnD, mtnZ, K08967). Genes: human ADI1; budding yeast ADI1; Arabidopsis ARD3, ATARD2, ARD1, ARD4.
L-Aspartate 4-semialdehyde => L-Homocysteine. Reaction R12505: Hydrogen sulfide + L-Aspartate 4-semialdehyde + 2 Reduced ferredoxin + 2 H+ <=> L-Homocysteine + H2O + 2 Oxidized ferredoxin [EC 2.8.1.16]. Catalysed by L-aspartate semialdehyde sulfurtransferase (K23975); L-aspartate semialdehyde sulfurtransferase ferredoxin (K23976).
L-Homocysteine => L-Methionine. Reaction R02821: Betaine + L-Homocysteine <=> N,N-Dimethylglycine + L-Methionine [EC 2.1.1.5]. Catalysed by betaine-homocysteine S-methyltransferase (BHMT, K00544). Genes: human BHMT.
L-Homocysteine => L-Methionine. Reaction R11063: S-Methyl-L-methionine + L-Homocysteine <=> 2 L-Methionine [EC 2.1.1.10]. Catalysed by homocysteine S-methyltransferase (mmuM, BHMT2, K00547). Genes: human BHMT2; budding yeast MHT1, SAM4; Arabidopsis HMT3, HMT-1, HMT2; E. coli mmuM.
L-Homocysteine => S-Inosyl-L-homocysteine. Reaction R12588: S-Inosyl-L-homocysteine + H2O <=> Inosine + L-Homocysteine [EC 3.13.1.9]. Catalysed by S-inosyl-L-homocysteine hydrolase (K01566).
S-Inosyl-L-homocysteine => S-Adenosyl-L-homocysteine. Reaction R00193: S-Adenosyl-L-homocysteine + H2O <=> S-Inosyl-L-homocysteine + Ammonia [EC 3.5.4.28]. Catalysed by 5-methylthioadenosine/S-adenosylhomocysteine deaminase (mtaD, K12960).
L-Homoserine => O-Acetyl-L-homoserine. Reaction R01776: Acetyl-CoA + L-Homoserine <=> CoA + O-Acetyl-L-homoserine [EC 2.3.1.31]. Catalysed by homoserine O-acetyltransferase/O-succinyltransferase (metX, K00641); homoserine O-succinyltransferase/O-acetyltransferase (metA, K00651). Genes: budding yeast MET2; E. coli metA.
O-Acetyl-L-homoserine => L-Homocysteine. Reaction R01287: O-Acetyl-L-homoserine + Hydrogen sulfide <=> L-Homocysteine + Acetate [EC 2.5.1.49]. Catalysed by O-acetylhomoserine (thiol)-lyase (metY, K01740).
O-Acetyl-L-homoserine => L-Homocysteine. Reaction R02026: O-Acetyl-L-homoserine + Thiosulfate + Thioredoxin + H+ <=> L-Homocysteine + Sulfite + Thioredoxin disulfide + Acetate. Catalysed by cystathionine gamma-synthase (metB, K01739); O-acetylhomoserine (thiol)-lyase (metY, K01740). Genes: budding yeast STR2, HSU1, YML082W; Arabidopsis AT1G33320, MTO1; E. coli metB.
O-Acetyl-L-homoserine => L-Cystathionine. Reaction R03217: O-Acetyl-L-homoserine + L-Cysteine <=> L-Cystathionine + Acetate [EC 2.5.1.48]. Catalysed by cystathionine gamma-synthase (metB, K01739). Genes: budding yeast STR2, HSU1, YML082W; Arabidopsis AT1G33320, MTO1; E. coli metB.
O-Succinyl-L-homoserine => 2-Oxobutanoate. Reaction R00999: O-Succinyl-L-homoserine + H2O <=> 2-Oxobutanoate + Succinate + Ammonia [EC 2.5.1.48]. Catalysed by cystathionine gamma-synthase (metB, K01739). Genes: budding yeast STR2, HSU1, YML082W; Arabidopsis AT1G33320, MTO1; E. coli metB.
2-Oxobutanoate <=> (S)-2-Aminobutanoate. Reaction R10991: (S)-2-Aminobutanoate + 2-Oxoglutarate <=> 2-Oxobutanoate + L-Glutamate [EC 2.6.1.42]. Catalysed by branched-chain amino acid aminotransferase (ilvE, K00826). Genes: human BCAT1, BCAT2; budding yeast BAT1, BAT2; Arabidopsis BCAT-1, BCAT-2, BCAT7, AT1G50110, BCAT3, ATBCAT-5; E. coli ilvE.
(S)-2-Aminobutanoate => gamma-L-Glutamyl-L-2-aminobutyrate. Reaction R10993: ATP + L-Glutamate + (S)-2-Aminobutanoate <=> ADP + Orthophosphate + gamma-L-Glutamyl-L-2-aminobutyrate [EC 6.3.2.2]. Catalysed by glutamate---cysteine ligase (gshA, egtA, K01919); glutamate---cysteine ligase catalytic subunit (GCLC, K11204); glutamate---cysteine ligase regulatory subunit (GCLM, K11205). Genes: human GCLC, GCLM; budding yeast GSH1; Arabidopsis GSH1; E. coli gshA.
gamma-L-Glutamyl-L-2-aminobutyrate => Ophthalmate. Reaction R10994: ATP + gamma-L-Glutamyl-L-2-aminobutyrate + Glycine <=> ADP + Orthophosphate + Ophthalmate [EC 6.3.2.3]. Catalysed by glutathione synthase (GSS, K21456). Genes: human GSS; budding yeast GSH2; Arabidopsis GSH2.
2-Oxobutanoate <=> (S)-2-Aminobutanoate. Reaction R10992: L-Alanine + 2-Oxobutanoate <=> Pyruvate + (S)-2-Aminobutanoate [EC 2.6.1.44]. Catalysed by alanine-glyoxylate transaminase / (R)-3-amino-2-methylpropionate-pyruvate transaminase (AGXT2, K00827). Genes: human AGXT2; Arabidopsis AGT3, PYD4, AGT2.
O-Succinyl-L-homoserine => L-Homocysteine. Reaction R01288: O-Succinyl-L-homoserine + Hydrogen sulfide <=> L-Homocysteine + Succinate [EC 2.5.1.48, 2.5.1.-]. Catalysed by cystathionine gamma-synthase (metB, K01739); O-succinylhomoserine sulfhydrylase (metZ, K10764). Genes: budding yeast STR2, HSU1, YML082W; Arabidopsis AT1G33320, MTO1; E. coli metB.
L-Cysteine <=> Pyruvate. Reaction R00782: L-Cysteine + H2O <=> Hydrogen sulfide + Pyruvate + Ammonia [EC 4.4.1.1, 4.4.1.13, 4.4.1.28]. Catalysed by kynurenine---oxoglutarate transaminase / cysteine-S-conjugate beta-lyase / glutamine---phenylpyruvate transaminase (CCBL, K00816); cystathionine gamma-lyase (CTH, K01758); cysteine-S-conjugate beta-lyase (metC, K01760); cysteine-S-conjugate beta-lyase (patB, malY, K14155); cystathionine gamma-lyase / homocysteine desulfhydrase (mccB, K17217); L-cysteine desulfidase (K20021); L-cysteine desulfhydrase (LCD, K22207); L-cysteine desulfidase (cds1, K28981). Genes: human KYAT3, KYAT1, CTH; budding yeast CYS3, IRC7, STR3; Arabidopsis CBL, LCD, AT5G26600; E. coli metC, malY.
L-Cysteine <=> L-Cystine. Reaction R00892: 2 L-Cysteine + NAD+ <=> L-Cystine + H+ + NADH [EC 1.8.1.6]. Enzyme: cystine reductase.
L-Cystine => L-Cysteine. Reaction R01113: L-Cystine + 2 Glutathione <=> Glutathione disulfide + 2 L-Cysteine [EC 1.8.4.4]. Enzyme: glutathione---cystine transhydrogenase.
L-Cysteine => 3-Sulfino-L-alanine. Reaction R00893: L-Cysteine + Oxygen <=> 3-Sulfino-L-alanine [EC 1.13.11.20]. Catalysed by cysteine dioxygenase (CDO1, K00456). Genes: human CDO1.
Reaction R00863: 3-Sulfino-L-alanine <=> L-Alanine + Sulfur dioxide [EC 4.1.1.12]. Catalysed by aspartate 4-decarboxylase (asdA, K09758).
3-Sulfino-L-alanine => 3-Sulfinylpyruvate. Reaction R02618: 3-Sulfino-L-alanine + NAD+ + H2O <=> 3-Sulfinylpyruvate + Ammonia + NADH + H+ [EC 1.4.1.-].
3-Sulfinylpyruvate => Sulfite + Pyruvate. Reaction R04861: 3-Sulfinylpyruvate + H2O <=> Sulfite + Pyruvate. Non-enzymatic.
3-Sulfino-L-alanine => 3-Sulfinylpyruvate. Reaction R02619: 3-Sulfino-L-alanine + 2-Oxoglutarate <=> 3-Sulfinylpyruvate + L-Glutamate [EC 2.6.1.1]. Catalysed by aspartate aminotransferase, chloroplastic (ASP5, K00811); aspartate aminotransferase (aspB, K00812); aspartate aminotransferase (aspC, K00813); aspartate aminotransferase (yhdR, K11358); aspartate aminotransferase, cytoplasmic (GOT1, AAT2, K14454); aspartate aminotransferase, mitochondrial (GOT2, K14455). Genes: human GOT1L1, GOT1, GOT2; budding yeast AAT2, AAT1; Arabidopsis ASP5, ASP4, ASP3, ASP2, ASP1; E. coli aspC.
L-Cysteine <=> Mercaptopyruvate. Reaction R00895: L-Cysteine + 2-Oxoglutarate <=> Mercaptopyruvate + L-Glutamate [EC 2.6.1.1, 2.6.1.3]. Catalysed by cysteine transaminase (CISD1, K23885). Genes: human CISD1.
Mercaptopyruvate => 3-Mercaptolactate. Reaction R03104: 3-Mercaptolactate + NAD+ <=> Mercaptopyruvate + NADH + H+ [EC 1.1.1.27]. Catalysed by L-lactate dehydrogenase (LDH, ldh, K00016). Genes: human LDHAL6A, LDHA, LDHB, LDHC, LDHAL6B; Arabidopsis AT4G17260.
Mercaptopyruvate => Pyruvate. Reaction R03105: Mercaptopyruvate + Thioredoxin <=> Hydrogen sulfide + Pyruvate + Thioredoxin disulfide [EC 2.8.1.2]. Catalysed by thiosulfate/3-mercaptopyruvate sulfurtransferase (TST, MPST, K01011). Genes: human MPST, TST; budding yeast TUM1; Arabidopsis RDH2, MST1; E. coli sseA.
L-Cysteine <=> Mercaptopyruvate. Reaction R00896: L-Cysteine + 2-Oxoglutarate <=> Mercaptopyruvate + Glutamate [EC 2.6.1.1]. Catalysed by aspartate aminotransferase, chloroplastic (ASP5, K00811); aspartate aminotransferase (aspB, K00812); aspartate aminotransferase (aspC, K00813); aspartate aminotransferase (yhdR, K11358); aspartate aminotransferase, cytoplasmic (GOT1, AAT2, K14454); aspartate aminotransferase, mitochondrial (GOT2, K14455). Genes: human GOT1L1, GOT1, GOT2; budding yeast AAT2, AAT1; Arabidopsis ASP5, ASP4, ASP3, ASP2, ASP1; E. coli aspC.
Glutathione + L-Cysteine <=> S-Glutathionyl-L-cysteine. Reaction R00900: L-Cysteine + Glutathione + NADP+ <=> S-Glutathionyl-L-cysteine + NADPH [EC 1.8.1.10, 1.8.1.9]. Enzyme: CoA-glutathione reductase.
S-Glutathionyl-L-cysteine + Sulfate <=> Glutathione + S-Sulfo-L-cysteine. Reaction R04860: S-Glutathionyl-L-cysteine + Sulfate <=> S-Sulfo-L-cysteine + Glutathione [EC 1.8.4.3]. Enzyme: glutathione---CoA-glutathione transhydrogenase.
S-Sulfo-L-cysteine => L-Cysteine. Reaction R10409: S-Sulfo-L-cysteine + Glutaredoxin <=> L-Cysteine + Sulfite + Glutaredoxin disulfide.
L-Cysteine => L-Cysteate. Reaction R00901: L-Cysteine + Sulfite <=> Hydrogen sulfide + L-Cysteate [EC 4.4.1.10]. Enzyme: cysteine lyase.
L-Cysteate <=> 3-Sulfopyruvate. Reaction R02433: L-Cysteate + 2-Oxoglutarate <=> 3-Sulfopyruvate + L-Glutamate [EC 2.6.1.1]. Catalysed by aspartate aminotransferase, chloroplastic (ASP5, K00811); aspartate aminotransferase (aspB, K00812); aspartate aminotransferase (aspC, K00813); aspartate aminotransferase (yhdR, K11358); aspartate aminotransferase, cytoplasmic (GOT1, AAT2, K14454); aspartate aminotransferase, mitochondrial (GOT2, K14455). Genes: human GOT1L1, GOT1, GOT2; budding yeast AAT2, AAT1; Arabidopsis ASP5, ASP4, ASP3, ASP2, ASP1; E. coli aspC.
L-Cysteate => HSO3- + Pyruvate. Reaction R07634: L-Cysteate + H2O <=> Pyruvate + HSO3- + Ammonia [EC 4.4.1.25]. Catalysed by L-cysteate sulfo-lyase (cuyA, K17950).
Reaction R00903: L-Cysteine <=> D-Cysteine [EC 5.1.1.10]. Catalysed by amino-acid racemase (racX, ygeA, K25316); amino-acid racemase (alr, bsrV, K25317). Genes: E. coli ygeA.
D-Cysteine => Pyruvate. Reaction R01874: D-Cysteine + H2O <=> Hydrogen sulfide + Ammonia + Pyruvate [EC 4.4.1.15]. Catalysed by D-cysteine desulfhydrase (dcyD, K05396). Genes: Arabidopsis D-CDES, AT3G26115; E. coli dcyD.
L-Cystine => Thiocysteine. Reaction R02408: L-Cystine + H2O <=> Pyruvate + Ammonia + Thiocysteine [EC 4.4.1.1, 4.4.1.13, 4.4.1.35]. Catalysed by kynurenine---oxoglutarate transaminase / cysteine-S-conjugate beta-lyase / glutamine---phenylpyruvate transaminase (CCBL, K00816); cystathionine gamma-lyase (CTH, K01758); cysteine-S-conjugate beta-lyase (metC, K01760); cysteine-S-conjugate beta-lyase (patB, malY, K14155); cystathionine gamma-lyase / homocysteine desulfhydrase (mccB, K17217); L-cystine beta-lyase (CORI3, K21623). Genes: human KYAT3, KYAT1, CTH; budding yeast CYS3, IRC7, STR3; Arabidopsis CBL, CORI3; E. coli metC, malY.
L-Cystine + Sulfate <=> S-Sulfo-L-cysteine. Reaction R02409: L-Cystine + Sulfate <=> S-Sulfo-L-cysteine + L-Cysteine [EC 1.8.4.3]. Enzyme: glutathione---CoA-glutathione transhydrogenase.
L-Serine => Dehydroalanine. Reaction R00590: L-Serine <=> Dehydroalanine + H2O [EC 4.3.1.17]. Catalysed by L-serine dehydratase (sdaA, sdaB, K01752); L-serine/L-threonine ammonia-lyase (SDS, SDH, K17989). Genes: human SDS, SDSL; budding yeast CHA1; E. coli sdaA, sdaB, tdcG.
Dehydroalanine => L-Cysteate. Reaction R08699: Dehydroalanine + 3'-Phosphoadenylyl sulfate <=> L-Cysteate + Adenosine 3',5'-bisphosphate.
L-Serine => O-Phospho-L-serine. Reaction R12342: ADP + L-Serine <=> AMP + O-Phospho-L-serine [EC 2.7.1.226]. Catalysed by L-serine kinase (ADP) (serK, K23370).
O-Phospho-L-serine <=> 3-Phosphonooxypyruvate. Reaction R04173: O-Phospho-L-serine + 2-Oxoglutarate <=> 3-Phosphonooxypyruvate + L-Glutamate [EC 2.6.1.52]. Catalysed by phosphoserine aminotransferase (serC, PSAT1, K00831); phosphoserine transaminase (K28205). Genes: human PSAT1; budding yeast SER1; Arabidopsis AT2G17630, PSAT; E. coli serC.
3-Phosphonooxypyruvate <=> 3-Phospho-D-glycerate. Reaction R01513: 3-Phospho-D-glycerate + NAD+ <=> 3-Phosphonooxypyruvate + NADH + H+ [EC 1.1.1.95]. Catalysed by D-3-phosphoglycerate dehydrogenase / 2-oxoglutarate reductase (serA, PHGDH, K00058). Genes: human PHGDH; budding yeast SER3, SER33; Arabidopsis PGDH, AT3G19480, EDA9; E. coli serA.
O-Phospho-L-serine => L-Cysteine. Reaction R07274: O-Phospho-L-serine + Hydrogen sulfide <=> L-Cysteine + Orthophosphate [EC 2.5.1.47, 2.5.1.65]. Catalysed by cysteine synthase (cysK, K01738); cysteine synthase / O-phosphoserine sulfhydrylase / cystathionine beta-synthase (cysO, K10150). Genes: budding yeast MCY1; Arabidopsis AT1G55880, OASB, CYSD1, OASA2, OASC, OASA1, CYSD2, DES1; E. coli cysK.
O-Phospho-L-serine => S-Sulfo-L-cysteine. Reaction R12092: O-Phospho-L-serine + Thiosulfate <=> S-Sulfo-L-cysteine + Orthophosphate [EC 2.8.5.1]. Catalysed by S-sulfo-L-cysteine synthase (3-phospho-L-serine-dependent) (cysK2, K22847).
1-Aminocyclopropane-1-carboxylate => 2-Oxobutanoate. Reaction R00997: 1-Aminocyclopropane-1-carboxylate + H2O <=> 2-Oxobutanoate + Ammonia [EC 3.5.99.7]. Catalysed by 1-aminocyclopropane-1-carboxylate deaminase (K01505).
O-Acetyl-L-serine => S-Sulfo-L-cysteine. Reaction R03132: O-Acetyl-L-serine + Thiosulfate <=> S-Sulfo-L-cysteine + Acetate [EC 2.5.1.144, 2.5.1.47, 2.5.1.48]. Catalysed by S-sulfo-L-cysteine synthase (O-acetyl-L-serine-dependent) (cysM, K12339); S-sulfo-L-cysteine synthase (O-acetyl-L-serine-dependent) (CS26, K22846). Genes: Arabidopsis CS26; E. coli cysM.
N-Formylmethionine <=> L-Methionine. Reaction R00653: N-Formylmethionine + H2O <=> Formate + L-Methionine [EC 3.5.1.31]. Enzyme: formylmethionine deformylase.
L-Homocystine <=> L-Homocysteine. Reaction R01292: L-Homocystine + 2 Glutathione <=> 2 L-Homocysteine + Glutathione disulfide [EC 1.8.4.1]. Enzyme: glutathione---homocystine transhydrogenase.
L-Methionine S-oxide => L-Methionine. Reaction R02025: L-Methionine + Thioredoxin disulfide + H2O <=> L-Methionine S-oxide + Thioredoxin [EC 1.8.4.13, 1.8.4.14]. Catalysed by L-methionine (R)-S-oxide reductase (msrC, K08968). Genes: budding yeast YKG9; E. coli msrC.
(S)-3-Sulfolactate <=> 3-Sulfopyruvate. Reaction R05693: (S)-3-Sulfolactate + NAD+ <=> 3-Sulfopyruvate + NADH + H+ [EC 1.1.1.310]. Catalysed by (S)-sulfolactate dehydrogenase (slcC, K16843).
(2R)-3-Sulfolactate <=> 3-Sulfopyruvate. Reaction R07136: (2R)-3-Sulfolactate + NAD+ <=> 3-Sulfopyruvate + NADH + H+ [EC 1.1.1.337, 1.1.1.37]. Catalysed by malate dehydrogenase (mdh, K00024); malate dehydrogenase (MDH1, K00025); malate dehydrogenase (MDH2, K00026). Genes: human MDH1, MDH2; budding yeast MDH3, MDH1, MDH2; Arabidopsis c-NAD-MDH1, c-NAD-MDH2, c-NAD-MDH3, mMDH1, PMDH1, mMDH2, MDH, PMDH2; E. coli mdh.
(2R)-3-Sulfolactate <=> 3-Sulfopyruvate. Reaction R07137: (2R)-3-Sulfolactate + NADP+ <=> 3-Sulfopyruvate + NADPH + H+ [EC 1.1.1.338]. Catalysed by (2R)-3-sulfolactate dehydrogenase (NADP+) (comC, K16844).
(2R)-3-Sulfolactate => HSO3- + Pyruvate. Reaction R07633: (2R)-3-Sulfolactate <=> Pyruvate + HSO3- [EC 4.4.1.24]. Catalysed by (2R)-sulfolactate sulfo-lyase subunit alpha (suyA, K16845); (2R)-sulfolactate sulfo-lyase subunit beta (suyB, K16846).
Reaction R13674: L-Cysteinolate + 2 NAD+ + H2O <=> L-Cysteate + 2 NADH + 2 H+. Catalysed by L-cysteinolate dehydrogenase (claB, hpsN, K29130).
Reaction R13700: D-Cysteinolate <=> L-Cysteinolate [EC 5.1.1.27]. Catalysed by cysteinolate racemase (claA, cuyC, K29282).
Reaction R13701: L-Cysteate <=> D-Cysteate [EC 5.1.1.26]. Catalysed by cysteate racemase (cuyB, K29289).
Reaction R13759: D-Cysteate + H2O <=> Pyruvate + HSO3- + Ammonia. Catalysed by L-cysteate sulfo-lyase (cuyA, K17950).

[Other orthologs on the map]
aromatic amino acid aminotransferase I / 2-aminoadipate transaminase (ARO8, K00838) [EC 2.6.1.57, 2.6.1.39, 2.6.1.27, 2.6.1.5]: budding yeast ARO8

[Other compounds on the map]
L-Cysteinolate (C23155)
D-Cysteinolate (C23172)
D-Cysteate (C23173)

[Modules]
Cysteine biosynthesis, serine => cysteine (M00021)
Ethylene biosynthesis, methionine => ethylene (M00368)
Methionine degradation (M00035)
Methionine salvage pathway (M00034)
Cysteine biosynthesis, homocysteine + serine => cysteine (M00338)
Methionine biosynthesis, aspartate => homoserine => methionine (M00017)
Cysteine biosynthesis, methionine => cysteine (M00609)

[Network elements (human)]
Methionine degradation (N01607)
Cysteine biosynthesis (N01628)
Remethylation, Hcy to Met (N01630)

[Related pathways]
Glycolysis / Gluconeogenesis (map00010)
Alanine, aspartate and glutamate metabolism (map00250)
Glycine, serine and threonine metabolism (map00260)
Valine, leucine and isoleucine biosynthesis (map00290)
Taurine and hypotaurine metabolism (map00430)
Glutathione metabolism (map00480)
Pyruvate metabolism (map00620)
Propanoate metabolism (map00640)
Pantothenate and CoA biosynthesis (map00770)
Terpenoid backbone biosynthesis (map00900)
Sulfur metabolism (map00920)

[Cross-references]
GO: 0006534 0006555

[References]
Sekowska A et al. Bacterial variations on the methionine salvage pathway. BMC Microbiol 4:9 (2004) doi:10.1186/1471-2180-4-9
Ashida H et al. A functional link between RuBisCO-like protein of Bacillus and photosynthetic RuBisCO. Science 302:286-90 (2003) doi:10.1126/science.1086997
Sekowska A and Danchin A. The methionine salvage pathway in Bacillus subtilis. BMC Microbiol 2:8 (2002) doi:10.1186/1471-2180-2-8
Berger BJ et al. Methionine regeneration and aminotransferases in Bacillus subtilis, Bacillus cereus, and Bacillus anthracis. J Bacteriol 185:2418-31 (2003) doi:10.1128/JB.185.8.2418-2431.2003
Goyer A et al. Functional characterization of a methionine gamma-lyase in Arabidopsis and its implication in an alternative to the reverse trans-sulfuration pathway. Plant Cell Physiol 48:232-42 (2007) doi:10.1093/pcp/pcl055
Rebeille F et al. Methionine catabolism in Arabidopsis cells is initiated by a gamma-cleavage process and leads to S-methylcysteine and isoleucine syntheses. Proc Natl Acad Sci U S A 103:15687-92 (2006) doi:10.1073/pnas.0606195103
Pirkov I et al. A complete inventory of all enzymes in the eukaryotic methionine salvage pathway. FEBS J 275:4111-20 (2008) doi:10.1111/j.1742-4658.2008.06552.x
Ashida H et al. Enzymatic characterization of 5-methylthioribulose-1-phosphate dehydratase of the methionine salvage pathway in Bacillus subtilis. Biosci Biotechnol Biochem 72:959-67 (2008) doi:10.1271/bbb.70651
Kitabatake M et al. Cysteine biosynthesis pathway in the archaeon Methanosarcina barkeri encoded by acquired bacterial genes? J Bacteriol 182:143-5 (2000) doi:10.1128/JB.182.1.143-145.2000
Mino K and Ishikawa K. Characterization of a novel thermostable O-acetylserine sulfhydrylase from Aeropyrum pernix K1. J Bacteriol 185:2277-84 (2003) doi:10.1128/JB.185.7.2277-2284.2003
Tanabe S. Development of assay methods for endogenous inorganic sulfur compounds and sulfurtransferases and evaluation of the physiological functions of bound sulfur. Yakugaku Zasshi 128:881-900 (2008) doi:10.1248/yakushi.128.881
Nishizuka Y et al. [Cellular Functions and Metabolic Maps] (In Japanese) Tokyo Kagaku Dojin (1997)
Gutierrez JA et al. Transition state analogs of 5'-methylthioadenosine nucleosidase disrupt quorum sensing. Nat Chem Biol 5:251-7 (2009) doi:10.1038/nchembio.153
PubMed ids linked to this entry: 10613873, 12022921, 12644499, 12670965, 14551435, 15102328, 17030798, 17169919, 18391471, 18520135, 18625006, 19270684
